Organism: Homo sapiens
EC: 1.2.1.5

Reactions catalysed:
Aldophosphamide + NAD + Water => Carboxyphosphamide + NADH + Hydrogen Ion

Enzyme or complex: Aldehyde dehydrogenase family 3 member B2 (ALDH3B2, UniProt P48448)